Organism: Homo sapiens
Source: CollecTRI2
Regulator class: DNA-binding transcription factor
Content: signed links from curated resources and from text mining of abstracts (ExTRI2); counts in brackets are statements of an increase or a decrease

Activated targets (39):
- AICDA (activation induced cytidine deaminase): ExTRI2 (2 up, 0 down); PMID 31028100, 31120187
- BDNF (brain derived neurotrophic factor): ExTRI2; PMID 35612904
- CCND1 (cyclin D1): ExTRI2; PMID 25344561
- CD274 (CD274 molecule): ExTRI2 (2 up, 0 down); PMID 32894642
- CD4 (CD4 molecule): ExTRI2; PMID 30185805
- CDH8 (cadherin 8): ExTRI2; PMID 35612904
- CDKN1A (cyclin dependent kinase inhibitor 1A): ExTRI2; PMID 35612904
- CEBPD (CCAAT enhancer binding protein delta): ExTRI2; PMID 35301470
- CYP1A1 (cytochrome P450 family 1 subfamily A member 1): ExTRI2; PMID 36948362
- ERBB4 (erb-b2 receptor tyrosine kinase 4): ExTRI2; PMID 34435526
- FOXP3 (forkhead box P3): ExTRI2 (3 up, 0 down); PMID 26903244, 36880575, 30726915
- HIF1A (hypoxia inducible factor 1 subunit alpha): ExTRI2; PMID 25550811
- HNF4A (hepatocyte nuclear factor 4 alpha): ExTRI2; PMID 31953394
- HOMER1 (homer scaffold protein 1): ExTRI2; PMID 35612904
- IGF2BP3 (insulin like growth factor 2 mRNA binding protein 3): ExTRI2; PMID 37743642
- IL6 (interleukin 6): ExTRI2 (2 up, 0 down); PMID 31252000, 36070294
- IRF4 (interferon regulatory factor 4): ExTRI2; PMID 27869616
- KDM6B (lysine demethylase 6B): ExTRI2; PMID 32405722
- KIR2DL4 (killer cell immunoglobulin like receptor, two Ig domains and long cytoplasmic tail 4): ExTRI2; PMID 32759296
- LIN28B (lin-28 RNA binding posttranscriptional regulator B): ExTRI2; PMID 33107691
- MIR145 (microRNA 145): ExTRI2; PMID 33391417
- MIR215 (microRNA 215): ExTRI2; PMID 32637580
- MIR30D (microRNA 30d): ExTRI2; PMID 27141829
- MUC13 (mucin 13, cell surface associated): ExTRI2; PMID 36916275
- NANOG (Nanog homeobox): ExTRI2 (2 up, 1 down); PMID 31646359, 21892189, 32397801
- NUP62 (nucleoporin 62): ExTRI2; PMID 35346662
- OGT (O-linked N-acetylglucosamine (GlcNAc) transferase): ExTRI2; PMID 23353889, 34948036
- POU5F1 (POU class 5 homeobox 1): ExTRI2 (2 up, 0 down); PMID 31646359, 21892189
- PTEN (phosphatase and tensin homolog): ExTRI2; PMID 31894272
- RAB3A (RAB3A, member RAS oncogene family): ExTRI2 (2 up, 0 down); PMID 34645086
- RELN (reelin): ExTRI2; PMID 35612904
- RFX1 (regulatory factor X1): ExTRI2; PMID 35301470
- SFRP4 (secreted frizzled related protein 4): ExTRI2; PMID 27930333
- SYP (synaptophysin): ExTRI2; PMID 31352437
- TBX21 (T-box transcription factor 21): ExTRI2; PMID 27869820
- TCL1A (TCL1 family AKT coactivator A): ExTRI2; PMID 31646359
- VAMP8 (vesicle associated membrane protein 8): ExTRI2; PMID 35612904
- WT1 (WT1 transcription factor): ExTRI2; PMID 25794157
- ZBTB7B (zinc finger and BTB domain containing 7B): ExTRI2; PMID 27869820

Repressed targets (18):
- AGRP (agouti related neuropeptide): ExTRI2 (1 up, 2 down); PMID 36189793, 37036983
- B2M (beta-2-microglobulin): ExTRI2; PMID 35612904
- CD86 (CD86 molecule): ExTRI2 (0 up, 3 down); PMID 32572241, 32958930
- CDH1 (cadherin 1): ExTRI2; PMID 27141829
- CDH2 (cadherin 2): ExTRI2; PMID 27141829
- ESRRB (estrogen related receptor beta): ExTRI2 (1 up, 1 down); PMID 32397801
- IFNB1 (interferon beta 1): ExTRI2 (0 up, 3 down); PMID 27425624, 36070294
- NF1 (neurofibromin 1): ExTRI2; PMID 37743642
- NPY (neuropeptide Y): ExTRI2 (1 up, 2 down); PMID 36189793, 37036983
- PAX6 (paired box 6): ExTRI2; PMID 24838624
- PPARGC1A (PPARG coactivator 1 alpha): ExTRI2 (0 up, 2 down); PMID 38216792
- SLC32A1 (solute carrier family 32 member 1): ExTRI2 (1 up, 2 down); PMID 36189793, 37036983
- SNAI1 (snail family transcriptional repressor 1): ExTRI2; PMID 27141829
- SNRPN (small nuclear ribonucleoprotein polypeptide N): ExTRI2; PMID 30979904
- SPRY1 (sprouty RTK signaling antagonist 1): ExTRI2; PMID 38054565
- STAT1 (signal transducer and activator of transcription 1): ExTRI2; PMID 35612904
- TGFB1 (transforming growth factor beta 1): ExTRI2 (1 up, 1 down); PMID 32023451, 37898449, 36070294
- VIM (vimentin): ExTRI2; PMID 27141829

Targets with no sign in the literature, given a positive sign by the database's default rules (24):
- AVP (arginine vasopressin): ExTRI2; PMID 28842817
- COL1A1 (collagen type I alpha 1 chain): ExTRI2; PMID 34568789
- CRH (corticotropin releasing hormone): ExTRI2; PMID 30742007, 28842817
- DKK1 (dickkopf Wnt signaling pathway inhibitor 1): ExTRI2; PMID 26086966
- DNMT3A (DNA methyltransferase 3 alpha): ExTRI2; PMID 26086966
- FAS (Fas cell surface death receptor): ExTRI2; PMID 37898449
- FOXC1 (forkhead box C1): ExTRI2; PMID 34948036
- GCK (glucokinase): ExTRI2; PMID 35585240
- GRIA1 (glutamate ionotropic receptor AMPA type subunit 1): ExTRI2; PMID 25915473
- HBG1 (hemoglobin subunit gamma 1): ExTRI2; PMID 32715783
- HOXB2 (homeobox B2): ExTRI2; PMID 32014008
- IGF2BP2 (insulin like growth factor 2 mRNA binding protein 2): ExTRI2; PMID 37983610
- KRT25 (keratin 25): ExTRI2; PMID 36630508
- KRT28 (keratin 28): ExTRI2; PMID 36630508
- NEUROD1 (neuronal differentiation 1): ExTRI2; PMID 30763768
- PEG10 (paternally expressed 10): ExTRI2; PMID 31646359
- PPARA (peroxisome proliferator activated receptor alpha): ExTRI2; PMID 38216792
- PPARG (peroxisome proliferator activated receptor gamma): ExTRI2; PMID 37777963
- PTPRJ (protein tyrosine phosphatase receptor type J): ExTRI2; PMID 32201537
- RASAL1 (RAS protein activator like 1): ExTRI2; PMID 27692563
- TRAF1 (TNF receptor associated factor 1): ExTRI2; PMID 24952347
- TWIST1 (twist family bHLH transcription factor 1): ExTRI2; PMID 34948036
- ZEB1 (zinc finger E-box binding homeobox 1): ExTRI2; PMID 34948036
- ZMIZ1 (zinc finger MIZ-type containing 1): ExTRI2; PMID 37839636

Regulator: TET3 (tet methylcytosine dioxygenase 3)
